MNXR206006: reaction in the MetaNetX namespace

Reaction: H(+) (MNXM1) [side 1] + ADP (MNXM40333) [side 1] + Losartan-M4 (glucuronide derivative) (MNXM744777) [side 1] + phosphate (MNXM9) [side 1] = ATP (MNXM3) [side 1] + Losartan-M4 (glucuronide derivative) (MNXM744777) [side 2] + H2O (WATER) [side 1]
Mass and charge balanced. Transport between compartments.
Compounds:
- H(+) (MNXM1; mnx:PROTON), H, charge 1, SMILES [H+]
- ADP (MNXM40333; chebi:456216), C10H12N5O10P2, charge -3, SMILES NC1=NC=NC2=C1N=CN2[C@@H]1O[C@H](COP(=O)([O-])OP(=O)([O-])[O-])[C@@H](O)[C@H]1O
- Losartan-M4 (glucuronide derivative) (MNXM744777; biggM:lstnm4), C28H29ClN6O8, charge 0, SMILES CCCCC1=NC(Cl)=C(C(=O)O)N1CC1=CC=C(C2=CC=CC=C2C2=NN(C3OC(C(=O)O)C(O)C(O)C3O)N=N2)C=C1
- phosphate (MNXM9; chebi:43474), HO4P, charge -2, SMILES [H]OP(=O)([O-])[O-]
- ATP (MNXM3; chebi:30616), C10H12N5O13P3, charge -4, SMILES NC1=NC=NC2=C1N=CN2[C@@H]1O[C@H](COP(=O)([O-])OP(=O)([O-])OP(=O)([O-])[O-])[C@@H](O)[C@H]1O
- H2O (WATER; mnx:WATER), H2O, charge 0, SMILES [H]O[H]

The same reaction in each source database:
- VMH LSTNM4abc: Water [cytosol] + ATP [cytosol] + Losartan-M4 (glucuronide derivative) [extracellular] => h [cytosol] + ADP [cytosol] + hydrogenphosphate [cytosol] + Losartan-M4 (glucuronide derivative) [cytosol]
